superpathway of tetrathionate reduction (Salmonella typhimurium)

Organisms with evidence: Shewanella oneidensis MR-1, Campylobacter jejuni, Salmonella enterica subsp. enterica serovar Typhimurium str. LT2, Salmonella enterica subsp. enterica serovar Typhimurium, Archaeoglobus fulgidus, Nitratidesulfovibrio vulgaris, Megalodesulfovibrio gigas, Nitratidesulfovibrio vulgaris str. Hildenborough
Source: MetaCyc
The source copy stores no step order; order and directions below are inferred from shared metabolites.

Identifier: PWY-5360
Pathway class: Tetrathionate Reduction
Expected taxonomic range: Bacteria

Reactions in order:
1. 2 H+ [out] + tetrathionate [out] + a reduced unknown electron carrier <=> 2 thiosulfate [out] + 2 H+ + an oxidized unknown electron carrier (EC 1.21.99.M4; RXN-8358)
   enzyme: tetrathionate reductase [Shewanella oneidensis], encoded by otr (Q8E9W8); cofactors: heme b; located in periplasm (sensu Gram-negative Bacteria)
   enzyme: tetrathionate reductase [Campylobacter jejuni], encoded by tsdA (A0A1L7J159); cofactors: heme c
   enzyme: tetrathionate reductase [Salmonella enterica], encoded by ttrA (STM1383) + ttrB (STM1385) + ttrC (STM1384); cofactors: bis(guanylyl molybdopterin) cofactor; activated by a [4Fe-4S] iron-sulfur cluster (allosteric)
2. thiosulfate + a menaquinol => sulfite + hydrogen sulfide + a menaquinone + H+ (EC 1.8.5.5; RXN-18001)
   enzyme: thiosulfate reductase (quinone) [Salmonella enterica], encoded by phsA (STM2065) + phsB (STM2064) + phsC (STM2063); cofactors: bis(guanylyl molybdopterin) cofactor, an iron-sulfur cluster
3. a [DsrC]-trisulfide + 3 H2O + NAD+ <=> sulfite + a [DsrC protein]-dithiol + NADH + 3 H+ (EC 1.8.1.M5; RXN-17803)
   enzyme: dissimilatory sulfite reductase [Salmonella enterica], encoded by asrA (STM2548) + asrB (STM2549); cofactors: a [4Fe-4S] iron-sulfur cluster, siroheme
   enzyme: dissimilatory sulfite reductase [Archaeoglobus fulgidus], encoded by dsrA (AF_0423) + dsrB (AF_0424); cofactors: a [4Fe-4S] iron-sulfur cluster, siroheme
   enzyme: dissimilatory sulfite reductase [Desulfovibrio vulgaris], encoded by dsvA (DVU_0402) + dsvB (DVU_0403); cofactors: a [4Fe-4S] iron-sulfur cluster, siroheme
   enzyme: dissimilatory sulfite reductase [Desulfovibrio gigas], encoded by dsrB, dsrA; located in cytosol
4. a [DsrC]-trisulfide + 2 electron-transfer quinol => hydrogen sulfide + a [DsrC protein]-dithiol + 2 electron-transfer quinone (EC 1.8.5.M1; RXN-17804)
   enzyme: DsrC-trisulfide reductase [Desulfovibrio vulgaris], encoded by dsrK (Q72CJ4)

Genes (15): otr, tsdA, ttrA, ttrB, ttrC, phsA, phsB, phsC, asrA, asrB, dsrA, dsrB, dsvA, dsvB, dsrK
